Phenylalanine metabolism in Yarrowia lipolytica
Subsystem of iYali, a genome-scale metabolic model of Yarrowia lipolytica. It holds 1 reaction and 1 gene.

1. phenylpyruvate decarboxylase, EC 4.1.1.43
   H+ + keto-phenylpyruvate → carbon dioxide + phenylacetaldehyde  (cytoplasm)
   Genes: YALI0D06930g
   Evidence: PMID 12902239
   Note: Reaction included due to orthology with S. cerevisiae gene, added by getModelFromHomology